N-Methyl-L-histidine (cpd02104) in ModelSEED biochemistry

formula C7H11N3O2, charge 0, mass 169.0; SMILES C[NH2+][C@@H](Cc1c[nH]cn1)C(=O)[O-]; InChIKey CYZKJBZEIFWZSR-LURJTMIESA-N

Synonyms: (2S)-3-(1H-imidazol-4-yl)-2-(methylazaniumyl)propanoate; N(alpha)-methyl-L-histidine; Nalpha-Methylhistidine; Nalpha-methyl-L-histidine

KEGG C03298; MetaCyc CPD-15285; ChEBI 75895

Formed in:
- S-Adenosyl-L-methionine + L-Histidine <=> S-Adenosyl-homocysteine + H+ + N-Methyl-L-histidine (rxn40299, EC 2.1.1.44)
Consumed in:
- S-Adenosyl-L-methionine + N-Methyl-L-histidine <=> S-Adenosyl-homocysteine + H+ + Nalpha,Nalpha-Dimethyl-L-histidine (rxn40300)